A mathematical model

Component parameters
  values: D_Ca = 0.1 second, k_1 = 40 per second, k_2 = 20 per second, f = 10 per second, g = 10 per second, Ca_max = 1, Total_Tn = 1, Total_CB = 1
Component Ca_t
  Ca_t = {Ca_max * (1 + sin(pi * (t / D_Ca - 0.15) / 0.3)) / 2 if t >= 0 and t < 0.3 * D_Ca; Ca_max * (1 - sin(pi * (t / D_Ca - 0.65) / 0.7)) / 2 if t >= 0.3 * D_Ca and t < D_Ca; otherwise 0}
Component TnCa
  values: TnCa = 0
  d(TnCa)/dt = k_1 * Ca_t * (Total_Tn - TnCa) - k_2 * TnCa
Component CB_on
  values: CB_on = 0
  d(CB_on)/dt = f * TnCa * (Total_CB - CB_on) - g * CB_on
Component CumCB
  values: CumCB_on = 0, CumCB_off = 0
  d(CumCB_on)/dt = f * TnCa * (Total_CB - CB_on)
  d(CumCB_off)/dt = g * CB_on
Component force_development
  values: FTI = 0 force second, phi = 1 force, s = 1, L = 1 meter, L_0 = 0 meter, F_max = 0.228 force
  F = CB_on * phi
  d(FTI)/dt = F
  FLA = F_max * s * (L - L_0)
Component ATP
  values: epsilon = 1 energy, CumCB_on_end = 1
  ATP = CumCB_on_end
  ATP_energy = ATP * epsilon
Component equations_main
  Efficiency = FLA / ATP_energy
  Economy = phi / epsilon * 1 / g

This is Constancy and variability of contractile efficiency as a function of calcium and cross-bridge kinetics: simulation (CellML model, repository ModelEngineering/ExplorerSB).

Publication: PMID 8967394

This model is known to run in both OpenCell and COR. It recreates the published results for the simulation, except in the case of FTI_end, FLA_max and ATP, because CellML cannot compute finite integrals or maximums of functions. These values are instead estimated based on graphs, but must be re-estimated for different initial conditions. The parameters for this model are the control values.
Abstract: We simulated myocardial Ca2+ (Ca) and cross-bridge (CB) kinetics to get insight into the experimentally observed constancy and variability of cardiac contractile efficiency in generating total mechanical energy under various inotropic and pathological conditions. The simulation consisted of a Ca transient, Ca association and dissociation rate constants of troponin C, and CB on and off rate constants. We evaluated sarcomere isometric twitch contractions at a constant muscle length. We assumed that each CB cycle hydrolyzes one ATP and that the force-length area (FLA) quantifies the total mechanical energy generated by CB cycles in a twitch contraction. FLA is a linear version of pressure-volume area, which quantifies the total mechanical energy of cardiac twitch contraction and correlates linearly with cardiac oxygen consumption (H. Suga, Physiol. Rev. 70: 247-277, 1990). The simulation shows that the contractile efficiency varies with changes in the Ca transient and Ca and CB kinetics except when they simultaneously speed up or slow down proportionally. These results point to possible mechanisms underlying the constancy and variability of cardiac contractile efficiency.
The original paper reference is cited below:
Constancy and variability of contractile efficiency as a function of calcium and cross-bridge kinetics: simulation, Hiroki Yamaguchi, Miyako Takaki, Hiromi Matsubara, Shingo Yasuhara, and Hiroyuki Suga, 1996, American Journal of Physiology, 270, H1501-1508. PubMed ID: 8967394